Curated chemical-gene interactions, Comparative Toxicogenomics Database
Organism: Bos taurus

The compound results in decreased activity of protein:
- GRK1, GRK2, GRK5 (PMID 26032411)

Compound: ophiocordin (MeSH C015405)
